MNXR188257: Ketoinositol reductase

Reaction: 5-dehydro-2-deoxy-D-gluconate (MNXM1102163) + 2 H(+) (MNXM1) + NADPH (MNXM738702) = myo-inositol (MNXM1105941) + NADP(+) (MNXM5)
Mass and charge balanced.
Compounds:
- 5-dehydro-2-deoxy-D-gluconate (MNXM1102163; chebi:16669), C6H9O6, charge -1, SMILES O=C([O-])C[C@@H](O)[C@H](O)C(=O)CO
- H(+) (MNXM1; mnx:PROTON), H, charge 1, SMILES [H+]
- NADPH (MNXM738702; chebi:57783), C21H26N7O17P3, charge -4, SMILES NC(=O)C1=CN([C@@H]2O[C@H](COP(=O)([O-])OP(=O)([O-])OC[C@H]3O[C@@H](N4C=NC5=C4N=CN=C5N)[C@H](OP(=O)([O-])[O-])[C@@H]3O)[C@@H](O)[C@H]2O)C=CC1
- myo-inositol (MNXM1105941; chebi:17268), C6H12O6, charge 0, SMILES O[C@H]1[C@H](O)[C@@H](O)[C@H](O)[C@@H](O)[C@H]1O
- NADP(+) (MNXM5; chebi:58349), C21H25N7O17P3, charge -3, SMILES NC(=O)C1=CC=C[N+]([C@@H]2O[C@H](COP(=O)([O-])OP(=O)([O-])OC[C@H]3O[C@@H](N4C=NC5=C4N=CN=C5N)[C@H](OP(=O)([O-])[O-])[C@@H]3O)[C@@H](O)[C@H]2O)=C1

The same reaction in each source database:
- BiGG INOSR (Ketoinositol reductase): H+ + Nicotinamide adenine dinucleotide phosphate - reduced + 2-Inosose = Myo-Inositol + Nicotinamide adenine dinucleotide phosphate
